Organism: Saccharomyces cerevisiae S288C
Source: YeastCyc 27.5

Steps:
1. L-cysteine + L-glutamate + ATP => H+ + γ-L-glutamyl-L-cysteine + phosphate + ADP (EC 6.3.2.2)
   enzyme: gamma-glutamylcysteine synthetase, encoded by GSH1 (YJL101C)
2. glycine + γ-L-glutamyl-L-cysteine + ATP => H+ + glutathione + phosphate + ADP (EC 6.3.2.3)
   enzyme: glutathione synthetase, encoded by GSH2 (YOL049W)

Genes (2): GSH1, GSH2

Pathway name: glutathione biosynthesis

Identifier: GLUTATHIONESYN-PWY
Pathway class: Reductant Biosynthesis
Part of: γ-glutamyl cycle; superpathway of glutathione metabolism (truncated γ-glutamyl cycle)
Linked pathways: glycine -> glycine biosynthesis I; glutathione -> glutathione degradation
Evidence: computational, experimental
References: PMID 11169096, 12702279

Summary:
The tripeptide glutathione (GSH: L-γ-glutamyl-L-cysteinylglycine) is a prevalent intracellular thiol that is able to act as a cellular redox buffer due to its low redox potential (as reviewed in [PMID 12702279]). GSH is involved in many biological processes including: protein and DNA synthesis; amino acid transport; enzyme regulation; protection of cells against reactive oxygen compounds and free radicals, xenobiotics and heavy metals (as reviewed in [PMID 12702279]). GSH can also be used as a source of sulfur and cysteine in [PMID 1674526, 10514563].

GSH is synthesized from its constituent amino acids by two ATP-dependent steps (as reviewed in [PMID 12702279]). In the first step γ-glutamylcysteine synthetase (Gsh1p) catalyzes the formation of the dipeptide γ-glutamylcysteine from glutamate and cysteine. In the second step, GSH synthetase (Gsh2p) catalyzes the ligation of glycine with γ-glutamylcysteine to form GSH. GSH is an essential reductant in yeast during normal metabolic processes [PMID 8662189], but the dipeptide γ-glutamylcysteine is able to substitute for GSH as an antioxidant [PMID 9307967].

GSH biosynthesis is co-regulated by Met4p, a transcription factor that induces expression of genes involved in sulfur assimilation, by Yap1p, a stress-responsive transcription factor, and by GSH feedback inhibition, which inhibits both GSH1 expression and Gsh1p enzyme activity [PMID 12406228, 14514673]. Expression of GSH1 and GSH2 is induced by oxidative stress in a Yap1p-dependent manner with subsequent increases in intracellular GSH content [PMID 7915005, 10809786]. GSH1 is also transcriptionally up-regulated by the heavy metal cadmium in the presence of Met4p and the DNA-binding proteins Met31p and Met32p [PMID 9044254, 10921921].
